D-serine/D-alanine/glycine transporter (cycA, Z5819, UniProt P0AAE1)

Organism: Escherichia coli K-12 MG1655
Location: Cell inner membrane; Multi-pass membrane protein
General function: Involved in transport
Specific function: Permease that is involved in the transport across the cytoplasmic membrane of D-alanine, D-serine and glycine

Gene Ontology
Component: cell part; integral to membrane; intrinsic to membrane; membrane; membrane part
Function: active transmembrane transporter activity; amine transmembrane transporter activity; amino acid transmembrane transporter activity; transmembrane transporter activity; transporter activity
Process: amine transport; amino acid transport; establishment of localization; transmembrane transport; transport

References
PMID 11258796, PMID 11206551